ACVR2A (Homo sapiens): relations recorded in INOH
These relations were computed from reaction records, so a cited paper may support only one of the underlying steps. Where INOH names a whole class, such as kinases, every member is listed, tested or not.

ACVR2A changes the state of AKT1 [PMID 13678960, 15996891, 16303314]; AKT2 [PMID 13678960, 15996891, 16303314]; AKT3 [PMID 13678960, 15996891, 16303314].
ACVR2A controls phosphorylation of AKT1 [PMID 15996891, 16303314]; AKT2 [PMID 15996891, 16303314]; AKT3 [PMID 15996891, 16303314].